Organism: Homo sapiens
Assembly: Heterotetramer

Components:
RBX1 (E3 ubiquitin-protein ligase RBX1, UniProt P62877), 1 copy
CUL4A (Cullin-4A, UniProt Q13619), 1 copy
DDB1 (DNA damage-binding protein 1, UniProt Q16531), 1 copy
DCAF1 (DDB1- and CUL4-associated factor 1, UniProt Q9Y4B6), 1 copy

EC: 2.3.2.27
PDB structures: 7OKQ
EMDB maps: EMD-12964
Evidence: physical interaction evidence used in manual assertion (ECO:0000353); wwpdb:7OKQ
References: PMID 34595758

Complex: CRL4-DCAF1 E3 ubiquitin ligase complex, CUL4A variant
Complex Portal accession: CPX-2769
Also called: CUL4A-RBX1-DDB1-VPRBP complex

E3 ubiquitin ligase which catalyzes the transfer of ubiquitin from an E2 enzyme to a substrate bound to a substrate receptor DCAF15. The complex has a role in regulating fundamental cellular processes such as DNA replication, cell cycle progression, transcription, zygotic development and reproduction.

Properties: The cullin protein (CUL4A/B) acts as an assembly factor that provides a scaffold for assembly of a RING box-domain protein (RBX1), the adaptor protein (DDB1) and a substrate receptor known as a DCAFs (DDB1 and Cullin4-Associated Factor) recruited by DDB1 which in turn recognize specific substrate proteins for ubiquitination. DDB1 uses one of its three beta-propeller domains to anchor to the N-terminal region of CUL4 whilst the other two form an interwoven double-propeller U-shaped fold which provide a binding surface for DCAF proteins. The complex appears to exist in a exists in an oligomeric dimer/tetramer equilibrium, with the dimer potentially being the active entity.

Gene Ontology: Cul4A-RING E3 ubiquitin ligase complex (GO:0031464); ubiquitin binding (GO:0043130); ubiquitin protein ligase activity (GO:0061630)